Organism: Homo sapiens

Regulation collected from pathway and interaction resources:
- E2F4 (Transcription factor E2F4) regulates transcription of [this gene product] [HTRIdb; PMID 17531812]

Intercellular roles and location: cell surface, intracellular, ion channel, plasma membrane, receptor, transmembrane, transporter

Target: SLC26A1
Identifier: Q9H2B4
Protein name: Sulfate anion transporter 1